MNXR192848: EGF-domain serine glucosyltransferase

Reaction: UDP (MNXM1102128) + a [protein with EGF-like domain]-3-O-(beta-D-glucosyl)-L-serine (MNXM1134316) + H(+) (MNXM1) = a [protein with EGF-like domain]-L-serine (MNXM1134315) + UDP-alpha-D-glucose (MNXM1364019)
Mass and charge balanced.
Compounds:
- UDP (MNXM1102128; chebi:58223), C9H11N2O12P2, charge -3, SMILES O=C1C=CN([C@@H]2O[C@H](COP(=O)([O-])OP(=O)([O-])[O-])[C@@H](O)[C@H]2O)C(=O)N1
- a [protein with EGF-like domain]-3-O-(beta-D-glucosyl)-L-serine (MNXM1134316; metacycM:EGF-Prot-Glc-L-Serine), C9H15NO7*2, charge 0, SMILES [*]N[C@@H](CO[C@@H]1O[C@H](CO)[C@@H](O)[C@H](O)[C@H]1O)C([*])=O
- H(+) (MNXM1; mnx:PROTON), H, charge 1, SMILES [H+]
- a [protein with EGF-like domain]-L-serine (MNXM1134315; metacycM:EGF-Domain-Protein-L-Serine), C3H5NO2*2, charge 0, SMILES [*]N[C@@H](CO)C([*])=O
- UDP-alpha-D-glucose (MNXM1364019; chebi:58885), C15H22N2O17P2, charge -2, SMILES O=C1C=CN([C@@H]2O[C@H](COP(=O)([O-])OP(=O)([O-])O[C@H]3O[C@H](CO)[C@@H](O)[C@H](O)[C@H]3O)[C@@H](O)[C@H]2O)C(=O)N1
EC numbers: 2.4.1.376 (EGF-domain serine glucosyltransferase)

The same reaction in each source database:
- MetaCyc RXN-21074: UDP-alpha-D-glucose + a [protein with EGF-like domain]-L-serine => a [protein with EGF-like domain]-3-O-(beta-D-glucosyl)-L-serine + UDP + H+
